Pathway: L-rhamnose metabolism
Organism: Paraburkholderia xenovorans (strain LB400)

Class: Carbohydrate metabolism

Member: L-rhamnose mutarotase, gene rhaM (Bxeno_B1953), UniProt Q13LW8, EC 5.1.3.32
  alpha-L-rhamnose = beta-L-rhamnose [RHEA:25584]
  Location: Cytoplasm
  Evidence for the pathway: by sequence model
